MNXR197347: L-xylulose transport in via proton symport (periplasm)

Reaction: PMF (MNXM01) [side 1] + Lyxulose (MNXM1371094) [side 1] = PMF (MNXM01) [side 2] + Lyxulose (MNXM1371094) [side 2]
Mass and charge balanced. Transport between compartments.
Compounds:
- PMF (MNXM01; mnx:PMF), H, charge 1, SMILES [H+]
- Lyxulose (MNXM1371094; chebi:165240), C5H10O5, charge 0, SMILES OCC1(O)OC[C@H](O)[C@H]1O

The same reaction in each source database:
- ModelSEED rxn09386 (L-xylulose transport in via proton symport (periplasm); L-xylulose transport in via proton symport; XYLUt2pp): H+ [outside] + L-Lyxulose [outside] = H+ [inside] + L-Lyxulose [inside]
- ModelSEED rxn29652 (TRANS-RXNAVI-26524.ce.brachyexp.L-XYLULOSE_L-XYLULOSE; L-xylulose transport in via proton symport): H+ [outside] + L-Lyxulose [outside] = H+ [inside] + L-Lyxulose [inside]
